iCstrKCNa01FB23 (BioModels MODEL2304270005): Taurine and hypotaurine metabolism
Organism: Corynebacterium striatum
2 reactions and 3 genes.

reaction | equation | compartment | EC | gene rule | PMID
Acetate kinase | Acetate + ATP <-> Acetyl phosphate + ADP | cytosol | 2.7.2.15 | WP_086890658 or WP_086890663 | -
Phosphotransacetylase | Acetyl-CoA + Phosphate <-> Acetyl phosphate + CoA | cytosol | 2.3.1.8 | WP_086890662 | -